RIOK2: pathway-derived functional interactions
Reactome functional interaction network. Organism: Homo sapiens.

- RIOK2 is acted on by [activation, same complex, shared input] CSNK1D, CSNK1E.
- RIOK2 is acted on by [activation] BUD23.
- RIOK2 is acted on by [catalysis, same complex, shared input] NOB1.
- RIOK2 is functionally linked, without direction, to [same complex] BYSL, FAU, LTV1, PNO1, RIOK1, RPP14, RPP21, RPP25, RPP30, RPP38, RPP40, RPS10, RPS11, RPS12, RPS13, RPS14, RPS15, RPS15A, RPS16, RPS17, RPS18, RPS19, RPS2, RPS20, RPS21, RPS23, RPS24, RPS25, RPS26, RPS27, RPS27A, RPS28, RPS29, RPS3, RPS3A, RPS4X, RPS4Y1, RPS5, RPS6, RPS7, RPS8, RPS9, RPSA, TSR1.
- RIOK2 is functionally linked, without direction, to [shared input] RIOK3.